Reaction: H2O + Tryptamine 5'-cytidine phosphoramidate <-> CMP + Tryptamine (SABIO-RK)

Escherichia coli: Hydrolases (EC 3), hinT (P0ACE7). Source: Phosphoramidate pronucleotides: a comparison of the phosphoramidase substrate specificity of human and Escherichia coli histidine triad nucleotide binding proteins (PMID 17217311).
  H2O + Tryptamine 5'-cytidine phosphoramidate => Tryptamine + CMP; rate law Michaelis-Menten; recombinant; pH 7.2, 25 °C; kcat/Km(Tryptamine 5'-cytidine phosphoramidate) 2e+04 ± 4000 M^-1 s^-1, Km(Tryptamine 5'-cytidine phosphoramidate) 3e-05 ± 3e-06 M, concentration(Tryptamine 5'-cytidine phosphoramidate) 5e-09 to 5e-05 M, kcat 0.49 ± 0.03 s^-1
Homo sapiens: Hydrolases (EC 3), HINT1 (P49773). Source: Phosphoramidate pronucleotides: a comparison of the phosphoramidase substrate specificity of human and Escherichia coli histidine triad nucleotide binding proteins (PMID 17217311).
  Tryptamine 5'-cytidine phosphoramidate + H2O => Tryptamine + CMP; tissue CEM cell; rate law Michaelis-Menten; recombinant; pH 7.2, 25 °C; concentration(Tryptamine 5'-cytidine phosphoramidate) 5e-09 to 5e-05 M, kcat/Km(Tryptamine 5'-cytidine phosphoramidate) 6e+05 ± 2e+05 M^-1 s^-1, Km(Tryptamine 5'-cytidine phosphoramidate) 2.3e-06 ± 4e-07 M, kcat 1.2 ± 0.1 s^-1
Homo sapiens: Hydrolases (EC 3), HINT3 (Q9NQE9). Source: Evidence that human histidine triad nucleotide binding protein 3 (Hint3) is a distinct branch of the histidine triad (HIT) superfamily (PMID 17870088).
  H2O + Tryptamine 5'-cytidine phosphoramidate => Tryptamine + CMP; rate law Michaelis-Menten; recombinant; pH 7.2, 25 °C; kcat 0.023 ± 0.001 s^-1, kcat/Km(Tryptamine 5'-cytidine phosphoramidate) 270 ± 10 M^-1 s^-1, concentration(Tryptamine 5'-cytidine phosphoramidate) 1e-05 to 5e-05 M, Km(Tryptamine 5'-cytidine phosphoramidate) 8.4e-05 ± 2e-06 M
  H2O + Tryptamine 5'-cytidine phosphoramidate => CMP + Tryptamine; rate law Michaelis-Menten; recombinant; pH 7.2, 25 °C; kcat/Km(Tryptamine 5'-cytidine phosphoramidate) 330 ± 320 M^-1 s^-1, concentration(Tryptamine 5'-cytidine phosphoramidate) 1e-05 to 5e-05 M, kcat 0.06 ± 0.03 s^-1, Km(Tryptamine 5'-cytidine phosphoramidate) 0.000181 ± 8.6e-05 M